Regulon: Lysine regulon
Organism: Clostridium nexile DSM 1787
Source: RegPrecise 3
Regulator type: RNA regulatory element
Size: 1 genes in 1 operons
Method: comparative genomics reconstruction; positions are relative to the first gene's start codon
Biological process: Lysine biosynthesis
Effector: Lysine
Regulator family: RF00168
Regulog: Lysine - Clostridiaceae

Regulated operons:
Operon lysW
  Element: CTAAAAGGATAGAGG... at -368 (score 108.1)
  lysW (CLONEX_03655): Predicted lysine transporter, NhaC family
